Camostat (INN)
KEGG drug D07606

Properties:
- Formula: C20H22N4O5
- Exact mass: 398.1590
- Mol weight: 398.41

Efficacy:
- Anti-inflammatory, Serine protease inhibitor

Targets:
- serine proteases

Class:
- Blood modifier agent
- DG02016  Hemostatics
- DG02012  Antifibrinolytic
- DG01990  Serine protease inhibitor

Classification:
- Anatomical Therapeutic Chemical (ATC) classification > B BLOOD AND BLOOD FORMING ORGANS > B02 ANTIHEMORRHAGICS > B02A ANTIFIBRINOLYTICS > B02AB Proteinase inhibitors > B02AB04 Camostat
- Drug groups > Blood modifier agent > DG02016  Hemostatics > DG02012  Antifibrinolytic > DG01990  Serine protease inhibitor > DG00165  Camostat

Comment:
- ATC code: B02AB04
- Chemical structure group: DG00165
- Product (DG00165): D01766<JP>

Cross-references:
- CAS: 59721-28-7
- PubChem: 51091916
- ChEBI: 135632
- LigandBox: D07606
- NIKKAJI: J23.287D
